sumatriptan
Type: synthetic organic, approved drug

Targets:
1. 5-HT1A receptor [HTR1A] (agonist, full agonist; pKi 6.0; human; PMID 10193663)
2. 5-HT1B receptor [HTR1B] (agonist, partial agonist; pKi 6.5-8.1; human; PMID 10611634, 10193663, 1565658, 8863519, 10513577, 11040052, 8967979)
3. 5-HT1D receptor [HTR1D] (agonist, full agonist; pKi 8.0-8.7; human; PMID 10611634, 10193663, 1565658, 8967979, 1652050)
4. 5-ht1e receptor [HTR1E] (agonist, full agonist; pKi 5.6-5.8; human; PMID 10193663, 8863519, 1608964, 8380639, 14744596)
5. 5-HT1F receptor [HTR1F] (agonist, full agonist; pIC50 7.2; human; PMID 8384716)
6. 5-HT1F receptor [HTR1F] (agonist, full agonist; pKi 7.2-7.9; human; PMID 15900510, 10193663, 8380639, 9225282)
7. 5-HT5A receptor [HTR5A] (agonist, full agonist; pKi 5.3; human; PMID 7988681, 11343685)
8. 5-HT5A receptor [Htr5a] (agonist, full agonist; pKi 4.8; mouse; PMID 8450829, 11343685)
9. 5-HT6 receptor [HTR6] (antagonist; pKi 5.6; human; PMID 8522988)
10. 5-HT6 receptor [Htr6] (antagonist; pKi 5.2; rat; PMID 9798944)
11. 5-HT7 receptor [HTR7] (antagonist; pKi 5.7-6.0; human; PMID 9298538, 8226867)
12. 5-HT7 receptor [Htr7] (antagonist; pKi 6.2-6.6; rat; PMID 8394362, 8397408)